RHEA:55280: 13-cis-retinol + tetradecanoyl-CoA = 13-cis-retinyl tetradecanoate + CoA

Left side:
- 13-cis-retinol: CHEBI:45479; formula C20H30O, charge 0; SMILES CC1=C(/C=C/C(C)=C/C=C/C(C)=C\CO)C(C)(C)CCC1
- tetradecanoyl-CoA [myristoyl-CoA(4−)]: CHEBI:57385; formula C35H58N7O17P3S, charge -4; SMILES CCCCCCCCCCCCCC(=O)SCCNC(=O)CCNC(=O)[C@H](O)C(C)(C)COP(=O)([O-])OP(=O)([O-])OC[C@H]1O[C@@H](n2cnc3c(N)ncnc32)[C@H](O)[C@@H]1OP(=O)([O-])[O-]
Right side:
- 13-cis-retinyl tetradecanoate: CHEBI:138704; formula C34H56O2, charge 0; SMILES CCCCCCCCCCCCCC(=O)OC/C=C(C)\C=C\C=C(C)\C=C\C1=C(C)CCCC1(C)C
- CoA [coenzyme A(4−)]: CHEBI:57287; formula C21H32N7O16P3S, charge -4; SMILES CC(C)(COP(=O)([O-])OP(=O)([O-])OC[C@H]1O[C@@H](n2cnc3c(N)ncnc32)[C@H](O)[C@@H]1OP(=O)([O-])[O-])[C@@H](O)C(=O)NCCC(=O)NCCS
Reaction SMILES (left to right): CC1=C(/C=C/C(C)=C/C=C/C(C)=C\CO)C(C)(C)CCC1.CCCCCCCCCCCCCC(=O)SCCNC(=O)CCNC(=O)[C@H](O)C(C)(C)COP(=O)([O-])OP(=O)([O-])OC[C@H]1O[C@@H](N2C=NC3=C2N=CN=C3N)[C@H](O)[C@@H]1OP(=O)([O-])[O-]>>CCCCCCCCCCCCCC(=O)OC/C=C(C)\C=C\C=C(C)\C=C\C1=C(C)CCCC1(C)C.CC(C)(COP(=O)([O-])OP(=O)([O-])OC[C@H]1O[C@@H](N2C=NC3=C2N=CN=C3N)[C@H](O)[C@@H]1OP(=O)([O-])[O-])[C@@H](O)C(=O)NCCC(=O)NCCS
Status: approved, chemically balanced.
Specific form of: 13-cis-retinol + a fatty acyl-CoA = 13-cis-retinyl ester + CoA (RHEA:77771)

Enzymes curated in Swiss-Prot (2 proteins, 2 organisms):
- Mus musculus (Mouse): Awat2, Acyl-CoA wax alcohol acyltransferase 2 (Q6E1M8; physiological direction left-to-right; experimental; PMID:28096191)
- Homo sapiens (Human): AWAT2, Acyl-CoA wax alcohol acyltransferase 2 (Q6E213; physiological direction left-to-right; by similarity)

Literature: PMID:28096191
